santicizer 148
Homo sapiens, Comparative Toxicogenomics Database, MeSH C049807

Santicizer 148 results in decreased expression of protein:
- CDX2, POU5F1, TFAP2A (PMID 37027338)

Santicizer 148 results in decreased expression of mRNA:
- DST (PMID 37027338)

Santicizer 148 binds to protein:
- ITGB1 (PMID 37027338)

Santicizer 148 affects the phosphorylation of protein:
- MYL9 (PMID 37027338)

Santicizer 148 results in decreased phosphorylation of protein:
- PTK2 (PMID 37027338)

Interactions in context:
- [tris(2-butoxyethyl) phosphate co-treated with tri-(2-chloroisopropyl)phosphate co-treated with tris(1,3-dichloro-2-propyl)phosphate co-treated with santicizer 148 co-treated with 2-ethylhexyldiphenylphosphate co-treated with tributyl phosphate] results in increased expression of CYP11A1 mRNA (PMID 38603619)
- [tris(2-butoxyethyl) phosphate co-treated with tri-(2-chloroisopropyl)phosphate co-treated with tris(1,3-dichloro-2-propyl)phosphate co-treated with santicizer 148 co-treated with 2-ethylhexyldiphenylphosphate co-treated with tributyl phosphate] results in increased expression of CYP19A1 mRNA (PMID 38603619)
- [tris(2-butoxyethyl) phosphate co-treated with tri-(2-chloroisopropyl)phosphate co-treated with tris(1,3-dichloro-2-propyl)phosphate co-treated with santicizer 148 co-treated with 2-ethylhexyldiphenylphosphate co-treated with tributyl phosphate] inhibits the reaction [Bucladesine results in increased expression of HMGCR mRNA] (PMID 38603619)
- [tris(2-butoxyethyl) phosphate co-treated with tri-(2-chloroisopropyl)phosphate co-treated with tris(1,3-dichloro-2-propyl)phosphate co-treated with santicizer 148 co-treated with 2-ethylhexyldiphenylphosphate co-treated with tributyl phosphate] inhibits the reaction [Bucladesine results in increased expression of STAR mRNA] (PMID 38603619)
- [tris(2-butoxyethyl) phosphate co-treated with tri-(2-chloroisopropyl)phosphate co-treated with tris(1,3-dichloro-2-propyl)phosphate co-treated with santicizer 148 co-treated with 2-ethylhexyldiphenylphosphate co-treated with tributyl phosphate] results in increased expression of STAR mRNA (PMID 38603619)

Effects on cell and tissue processes:
- santicizer 148 results in decreased amniotic stem cell differentiation, in Human Embryonic Stem Cells, Embryoid Bodies (PMID 37027338)
- santicizer 148 results in decreased cell migration, in Neural Crest, Cells, Cultured (PMID 33969458)
- santicizer 148 results in decreased oligodendrocyte differentiation, in Fetus, Neural Stem Cells, Cells, Cultured (PMID 33969458)
- [[tris(2-butoxyethyl) phosphate co-treated with tri-(2-chloroisopropyl)phosphate co-treated with tris(1,3-dichloro-2-propyl)phosphate co-treated with santicizer 148 co-treated with 2-ethylhexyldiphenylphosphate co-treated with tributyl phosphate] results in increased positive regulation of estradiol secretion] which results in increased abundance of Estradiol, in Granulosa Cells, Cell Line, Tumor (PMID 38603619)
- [[tris(2-butoxyethyl) phosphate co-treated with tri-(2-chloroisopropyl)phosphate co-treated with tris(1,3-dichloro-2-propyl)phosphate co-treated with santicizer 148 co-treated with 2-ethylhexyldiphenylphosphate co-treated with tributyl phosphate] results in increased positive regulation of progesterone secretion] which results in increased abundance of Progesterone, in Granulosa Cells, Cell Line, Tumor (PMID 38603619)
- [[tris(2-butoxyethyl) phosphate co-treated with tri-(2-chloroisopropyl)phosphate co-treated with tris(1,3-dichloro-2-propyl)phosphate co-treated with santicizer 148 co-treated with 2-ethylhexyldiphenylphosphate co-treated with tributyl phosphate] results in increased positive regulation of reactive oxygen species biosynthetic process] which results in increased abundance of Reactive Oxygen Species, in Granulosa Cells, Cell Line, Tumor (PMID 38603619)
